Pathway figure: COVID-19 Vaccination Might Induce Reversible Cerebral Vasoconstriction Syndrome Attacks: A Case Report
Paper: COVID-19 Vaccination Might Induce Reversible Cerebral Vasoconstriction Syndrome Attacks: A Case Report. Anne Marie Lund, et al. Vaccines (Basel). 2022 May;10(5):823. PMC9147002, F2
Text mining of the figure suggests these Homo sapiens genes: AGTR1, ATM, SLC33A1, PGR-AS1, ANGPT2, VPS51, ZNHIT2, ANGPTL1, ANGPT4, ANGPT1, TM7SF2, ANGPTL3, MAS1

Caption: Effect of angiotensin 2 and angiotensin 1–7 on the vasculature. Angiotensin 2 binds to the G-protein coupled AT1-receptor, activating a downstream signaling pathway, leading to vasoconstriction, hypertropia, and inflammation of the blood vessels. Angiotensin 1–7 binds to the G-protein coupled MAS-receptor, which counter-regulates the effect of angiotensin 2. AT1: Angiotensin 2 Type 1; MAS: mitochondrial assembly.
